Enzyme: molybdopterin synthase
EC 2.8.1.12
Class: Transferases > Transferring sulfur-containing groups > Sulfurtransferases
Systematic name: thiocarboxylated molybdopterin synthase:cyclic pyranopterin phosphate sulfurtransferase
Also called: MPT synthase

Reaction:
- cyclic pyranopterin phosphate + 2 [molybdopterin-synthase sulfur-carrier protein]-Gly-NH-CH2-C(O)SH + H2O = molybdopterin + 2 molybdopterin-synthase sulfur-carrier protein

Reactions in KEGG:
- Precursor Z + 2 Thiocarboxy-[sulfur-carrier protein] <=> Molybdopterin + 2 Sulfur-carrier protein (R09395)

Substrates:
- cyclic pyranopterin phosphate; [molybdopterin-synthase sulfur-carrier protein]-Gly-NH-CH2-C(O)SH; H2O

Products:
- molybdopterin; molybdopterin-synthase sulfur-carrier protein

Pathways:
- Folate biosynthesis (map00790)
- Metabolic pathways (map01100)

Comment:
- Catalyses the synthesis of molybdopterin from cyclic pyranopterin monophosphate. Two sulfur atoms are transferred to cyclic pyranopterin monophosphate in order to form the characteristic ene-dithiol group found in the molybdenum cofactor. Molybdopterin synthase consists of two large subunits forming a central dimer and two small subunits (molybdopterin-synthase sulfur-carrier proteins) that are thiocarboxylated at the C-terminus by EC 2.8.1.11, molybdopterin synthase sulfurtransferase. The reaction occurs in prokaryotes and eukaryotes.

Orthologs:
- molybdopterin synthase catalytic subunit (MOCS2B, moaE, K03635): human MOCS2; Arabidopsis AT2G43760; E. coli moaE
- MoaE-MoaD fusion protein (moaX, K21142)

History:
- EC 2.8.1.12 created 2011

References:
- Daniels JN et al. Crystal structure of a molybdopterin synthase-precursor Z complex: insight into its sulfur transfer mechanism and its role in molybdenum cofactor deficiency. Biochemistry 47:615-26 (2008) PMID:18092812
- Wuebbens MM and Rajagopalan KV. Mechanistic and mutational studies of Escherichia coli molybdopterin synthase clarify the final step of molybdopterin biosynthesis. J Biol Chem 278:14523-32 (2003) PMID:12571226
